# [Sulfur-carrier protein]-Gly-Gly-L-Cys
KEGG compound C21437
Also called: [Sulfur-carrier protein]-L-cysteine

## Properties
- Formula: C7H12N3O4SR

## Reactions
- [Sulfur-carrier protein]-Gly-NH-CH2-C(O)-S-L-cysteine <=> [Sulfur-carrier protein]-Gly-Gly-L-Cys (R11523, EC 3.13.1.6)
- [Sulfur-carrier protein]-Gly-Gly-L-Cys + H2O <=> L-Cysteine + Sulfur-carrier protein (R11524, EC 3.13.1.6)

## Comment
- Generic compound in reaction hierarchy

## Cross-references
- PubChem: 329728060
